3-Hexaprenyl-4-hydroxy-5-methoxybenzoate (cpd03151) in ModelSEED biochemistry

formula C38H55O4, charge -1, mass 575.0; SMILES COc1cc(C(=O)[O-])cc(C/C=C(\C)CC/C=C(\C)CC/C=C(\C)CC/C=C(\C)CC/C=C(\C)CCC=C(C)C)c1O; InChIKey YSZSVGFMAJXGMQ-FRICUITQSA-M

Synonyms: 3-(3,7,11,15,19,23-hexamethyltetracosa-2,6,10,14,18,22-hexaenyl) -4-hydroxy-5-methoxy-benzoic acid; 3-all trans-hexaprenyl-4-hydroxy-5-methoxybenzoate; 3-[(2E,6E,10E,14E,18E)-3,7,11,15,19,23-hexamethyltetracosa-2,6,10,14,18,22-hexaen-1-yl]-4-hydroxy-5-methoxybenzoate; 3-hexaprenyl-4-hydroxy-5-methoxybenzoate anion; 3-hexaprenyl-4-hydroxy-5-methoxybenzoate(1-); 3-hexaprenyl-4-hydroxy-5-methoxybenzoic acid; 3-methoxy-4-hydroxy-5-all-trans-hexaprenylbenzoate; 3-methoxy-4-hydroxy-5-hexaprenylbenzoate

KEGG C05313; MetaCyc 3-HEXAPRENYL-4-HYDROXY-5-METHOXYBENZOATE, CPD-21769; ChEBI 57916; BiGG 3hph5mb

Formed in:
- S-Adenosyl-L-methionine + 3-Hexaprenyl-4,5-dihydroxybenzoate <=> S-Adenosyl-homocysteine + H+ + 3-Hexaprenyl-4-hydroxy-5-methoxybenzoate (rxn03224, EC 2.1.1.114)
- all-trans-Hexaprenyl diphosphate + Vanillate => PPi + 3-Hexaprenyl-4-hydroxy-5-methoxybenzoate (rxn43130)
Consumed in:
- H+ + 3-Hexaprenyl-4-hydroxy-5-methoxybenzoate => CO2 + 2-Hexaprenyl-6-methoxyphenol (rxn04680, EC 4.1.1.-)